Curated chemical-gene interactions, Comparative Toxicogenomics Database (part 27 of 31)
Organism: Homo sapiens

- [INS protein co-treated with Dexamethasone co-treated with 1-Methyl-3-isobutylxanthine co-treated with the compound co-treated with bisphenol S] results in decreased expression of PTPN14 mRNA (PMID 28628672)
- [INS protein co-treated with Dexamethasone co-treated with 1-Methyl-3-isobutylxanthine co-treated with the compound co-treated with bisphenol S] results in decreased expression of RACGAP1 mRNA (PMID 28628672)
- [INS protein co-treated with Dexamethasone co-treated with 1-Methyl-3-isobutylxanthine co-treated with the compound co-treated with bisphenol S] results in decreased expression of RAD51-AS1 mRNA (PMID 28628672)
- [INS protein co-treated with Dexamethasone co-treated with 1-Methyl-3-isobutylxanthine co-treated with the compound co-treated with bisphenol S] results in decreased expression of RAD52 mRNA (PMID 28628672)
- [INS protein co-treated with Dexamethasone co-treated with 1-Methyl-3-isobutylxanthine co-treated with the compound co-treated with bisphenol S] results in decreased expression of RAD54L2 mRNA (PMID 28628672)
- [INS protein co-treated with Dexamethasone co-treated with 1-Methyl-3-isobutylxanthine co-treated with the compound co-treated with bisphenol S] results in decreased expression of RAMP1 mRNA (PMID 28628672)
- [INS protein co-treated with Dexamethasone co-treated with 1-Methyl-3-isobutylxanthine co-treated with the compound co-treated with bisphenol S] results in decreased expression of RASGRP2 mRNA (PMID 28628672)
- [INS protein co-treated with Dexamethasone co-treated with 1-Methyl-3-isobutylxanthine co-treated with the compound co-treated with bisphenol S] results in decreased expression of RBFOX2 mRNA (PMID 28628672)
- [INS protein co-treated with Dexamethasone co-treated with 1-Methyl-3-isobutylxanthine co-treated with the compound co-treated with bisphenol S] results in decreased expression of RBM25 mRNA (PMID 28628672)
- [INS protein co-treated with Dexamethasone co-treated with 1-Methyl-3-isobutylxanthine co-treated with the compound co-treated with bisphenol S] results in decreased expression of RBM39 mRNA (PMID 28628672)
- [INS protein co-treated with Dexamethasone co-treated with 1-Methyl-3-isobutylxanthine co-treated with the compound co-treated with bisphenol S] results in decreased expression of RBM6 mRNA (PMID 28628672)
- [INS protein co-treated with Dexamethasone co-treated with 1-Methyl-3-isobutylxanthine co-treated with the compound co-treated with bisphenol S] results in decreased expression of RC3H1 mRNA (PMID 28628672)
- [INS protein co-treated with Dexamethasone co-treated with 1-Methyl-3-isobutylxanthine co-treated with the compound co-treated with bisphenol S] results in decreased expression of RDH13 mRNA (PMID 28628672)
- [INS protein co-treated with Dexamethasone co-treated with 1-Methyl-3-isobutylxanthine co-treated with the compound co-treated with bisphenol S] results in decreased expression of RETSAT mRNA (PMID 28628672)
- [INS protein co-treated with Dexamethasone co-treated with 1-Methyl-3-isobutylxanthine co-treated with the compound co-treated with bisphenol S] results in decreased expression of RHOV mRNA (PMID 28628672)
- [INS protein co-treated with Dexamethasone co-treated with 1-Methyl-3-isobutylxanthine co-treated with the compound co-treated with bisphenol S] results in decreased expression of RILPL1 mRNA (PMID 28628672)
- [INS protein co-treated with Dexamethasone co-treated with 1-Methyl-3-isobutylxanthine co-treated with the compound co-treated with bisphenol S] results in decreased expression of RPL13A mRNA (PMID 28628672)
- [INS protein co-treated with Dexamethasone co-treated with 1-Methyl-3-isobutylxanthine co-treated with the compound co-treated with bisphenol S] results in decreased expression of RPL13 mRNA (PMID 28628672)
- [INS protein co-treated with Dexamethasone co-treated with 1-Methyl-3-isobutylxanthine co-treated with the compound co-treated with bisphenol S] results in decreased expression of RPL19 mRNA (PMID 28628672)
- [INS protein co-treated with Dexamethasone co-treated with 1-Methyl-3-isobutylxanthine co-treated with the compound co-treated with bisphenol S] results in decreased expression of RPL22L1 mRNA (PMID 28628672)
- [INS protein co-treated with Dexamethasone co-treated with 1-Methyl-3-isobutylxanthine co-treated with the compound co-treated with bisphenol S] results in decreased expression of RPL23AP32 mRNA (PMID 28628672)
- [INS protein co-treated with Dexamethasone co-treated with 1-Methyl-3-isobutylxanthine co-treated with the compound co-treated with bisphenol S] results in decreased expression of RPL32 mRNA (PMID 28628672)
- [INS protein co-treated with Dexamethasone co-treated with 1-Methyl-3-isobutylxanthine co-treated with the compound co-treated with bisphenol S] results in decreased expression of RPLP0 mRNA (PMID 28628672)
- [INS protein co-treated with Dexamethasone co-treated with 1-Methyl-3-isobutylxanthine co-treated with the compound co-treated with bisphenol S] results in decreased expression of RPLP2 mRNA (PMID 28628672)
- [INS protein co-treated with Dexamethasone co-treated with 1-Methyl-3-isobutylxanthine co-treated with the compound co-treated with bisphenol S] results in decreased expression of RPS18 mRNA (PMID 28628672)
- [INS protein co-treated with Dexamethasone co-treated with 1-Methyl-3-isobutylxanthine co-treated with the compound co-treated with bisphenol S] results in decreased expression of RPS27 mRNA (PMID 28628672)
- [INS protein co-treated with Dexamethasone co-treated with 1-Methyl-3-isobutylxanthine co-treated with the compound co-treated with bisphenol S] results in decreased expression of RPS2P32 mRNA (PMID 28628672)
- [INS protein co-treated with Dexamethasone co-treated with 1-Methyl-3-isobutylxanthine co-treated with the compound co-treated with bisphenol S] results in decreased expression of RPS6 mRNA (PMID 28628672)
- [INS protein co-treated with Dexamethasone co-treated with 1-Methyl-3-isobutylxanthine co-treated with the compound co-treated with bisphenol S] results in decreased expression of RPSA mRNA (PMID 28628672)
- [INS protein co-treated with Dexamethasone co-treated with 1-Methyl-3-isobutylxanthine co-treated with the compound co-treated with bisphenol S] results in decreased expression of RPTOR mRNA (PMID 28628672)
- [INS protein co-treated with Dexamethasone co-treated with 1-Methyl-3-isobutylxanthine co-treated with the compound co-treated with bisphenol S] results in decreased expression of RRBP1 mRNA (PMID 28628672)
- [INS protein co-treated with Dexamethasone co-treated with 1-Methyl-3-isobutylxanthine co-treated with the compound co-treated with bisphenol S] results in decreased expression of RSL1D1 mRNA (PMID 28628672)
- [INS protein co-treated with Dexamethasone co-treated with 1-Methyl-3-isobutylxanthine co-treated with the compound co-treated with bisphenol S] results in decreased expression of RUSC1 mRNA (PMID 28628672)
- [INS protein co-treated with Dexamethasone co-treated with 1-Methyl-3-isobutylxanthine co-treated with the compound co-treated with bisphenol S] results in decreased expression of RXRA mRNA (PMID 28628672)
- [INS protein co-treated with Dexamethasone co-treated with 1-Methyl-3-isobutylxanthine co-treated with the compound co-treated with bisphenol S] results in decreased expression of SCFD2 mRNA (PMID 28628672)
- [INS protein co-treated with Dexamethasone co-treated with 1-Methyl-3-isobutylxanthine co-treated with the compound co-treated with bisphenol S] results in decreased expression of SCRIB mRNA (PMID 28628672)
- [INS protein co-treated with Dexamethasone co-treated with 1-Methyl-3-isobutylxanthine co-treated with the compound co-treated with bisphenol S] results in decreased expression of SCUBE2 mRNA (PMID 28628672)
- [INS protein co-treated with Dexamethasone co-treated with 1-Methyl-3-isobutylxanthine co-treated with the compound co-treated with bisphenol S] results in decreased expression of SCUBE3 mRNA (PMID 28628672)
- [INS protein co-treated with Dexamethasone co-treated with 1-Methyl-3-isobutylxanthine co-treated with the compound co-treated with bisphenol S] results in decreased expression of SCYL1 mRNA (PMID 28628672)
- [INS protein co-treated with Dexamethasone co-treated with 1-Methyl-3-isobutylxanthine co-treated with the compound co-treated with bisphenol S] results in decreased expression of SDAD1 mRNA (PMID 28628672)
- [INS protein co-treated with Dexamethasone co-treated with 1-Methyl-3-isobutylxanthine co-treated with the compound co-treated with bisphenol S] results in decreased expression of SDHA mRNA (PMID 28628672)
- [INS protein co-treated with Dexamethasone co-treated with 1-Methyl-3-isobutylxanthine co-treated with the compound co-treated with bisphenol S] results in decreased expression of SELO mRNA (PMID 28628672)
- [INS protein co-treated with Dexamethasone co-treated with 1-Methyl-3-isobutylxanthine co-treated with the compound co-treated with bisphenol S] results in decreased expression of SEMA3B mRNA (PMID 28628672)
- [INS protein co-treated with Dexamethasone co-treated with 1-Methyl-3-isobutylxanthine co-treated with the compound co-treated with bisphenol S] results in decreased expression of SEMA3G mRNA (PMID 28628672)
- [INS protein co-treated with Dexamethasone co-treated with 1-Methyl-3-isobutylxanthine co-treated with the compound co-treated with bisphenol S] results in decreased expression of SEMA4G mRNA (PMID 28628672)
- [INS protein co-treated with Dexamethasone co-treated with 1-Methyl-3-isobutylxanthine co-treated with the compound co-treated with bisphenol S] results in decreased expression of SEPW1 mRNA (PMID 28628672)
- [INS protein co-treated with Dexamethasone co-treated with 1-Methyl-3-isobutylxanthine co-treated with the compound co-treated with bisphenol S] results in decreased expression of SETD5 mRNA (PMID 28628672)
- [INS protein co-treated with Dexamethasone co-treated with 1-Methyl-3-isobutylxanthine co-treated with the compound co-treated with bisphenol S] results in decreased expression of SET mRNA (PMID 28628672)
- [INS protein co-treated with Dexamethasone co-treated with 1-Methyl-3-isobutylxanthine co-treated with the compound co-treated with bisphenol S] results in decreased expression of SF1 mRNA (PMID 28628672)
- [INS protein co-treated with Dexamethasone co-treated with 1-Methyl-3-isobutylxanthine co-treated with the compound co-treated with bisphenol S] results in decreased expression of SFI1 mRNA (PMID 28628672)
- [INS protein co-treated with Dexamethasone co-treated with 1-Methyl-3-isobutylxanthine co-treated with the compound co-treated with bisphenol S] results in decreased expression of SFSWAP mRNA (PMID 28628672)
- [INS protein co-treated with Dexamethasone co-treated with 1-Methyl-3-isobutylxanthine co-treated with the compound co-treated with bisphenol S] results in decreased expression of SGSM2 mRNA (PMID 28628672)
- [INS protein co-treated with Dexamethasone co-treated with 1-Methyl-3-isobutylxanthine co-treated with the compound co-treated with bisphenol S] results in decreased expression of SH3KBP1 mRNA (PMID 28628672)
- [INS protein co-treated with Dexamethasone co-treated with 1-Methyl-3-isobutylxanthine co-treated with the compound co-treated with bisphenol S] results in decreased expression of SH3PXD2A mRNA (PMID 28628672)
- [INS protein co-treated with Dexamethasone co-treated with 1-Methyl-3-isobutylxanthine co-treated with the compound co-treated with bisphenol S] results in decreased expression of SHC1 mRNA (PMID 28628672)
- [INS protein co-treated with Dexamethasone co-treated with 1-Methyl-3-isobutylxanthine co-treated with the compound co-treated with bisphenol S] results in decreased expression of SLC25A10 mRNA (PMID 28628672)
- [INS protein co-treated with Dexamethasone co-treated with 1-Methyl-3-isobutylxanthine co-treated with the compound co-treated with bisphenol S] results in decreased expression of SLC25A18 mRNA (PMID 28628672)
- [INS protein co-treated with Dexamethasone co-treated with 1-Methyl-3-isobutylxanthine co-treated with the compound co-treated with bisphenol S] results in decreased expression of SLC35E1 mRNA (PMID 28628672)
- [INS protein co-treated with Dexamethasone co-treated with 1-Methyl-3-isobutylxanthine co-treated with the compound co-treated with bisphenol S] results in decreased expression of SLC35E4 mRNA (PMID 28628672)
- [INS protein co-treated with Dexamethasone co-treated with 1-Methyl-3-isobutylxanthine co-treated with the compound co-treated with bisphenol S] results in decreased expression of SLC35F2 mRNA (PMID 28628672)
- [INS protein co-treated with Dexamethasone co-treated with 1-Methyl-3-isobutylxanthine co-treated with the compound co-treated with bisphenol S] results in decreased expression of SLC38A5 mRNA (PMID 28628672)
- [INS protein co-treated with Dexamethasone co-treated with 1-Methyl-3-isobutylxanthine co-treated with the compound co-treated with bisphenol S] results in decreased expression of SLC6A17 mRNA (PMID 28628672)
- [INS protein co-treated with Dexamethasone co-treated with 1-Methyl-3-isobutylxanthine co-treated with the compound co-treated with bisphenol S] results in decreased expression of SLC7A6 mRNA (PMID 28628672)
- [INS protein co-treated with Dexamethasone co-treated with 1-Methyl-3-isobutylxanthine co-treated with the compound co-treated with bisphenol S] results in decreased expression of SLTM mRNA (PMID 28628672)
- [INS protein co-treated with Dexamethasone co-treated with 1-Methyl-3-isobutylxanthine co-treated with the compound co-treated with bisphenol S] results in decreased expression of SLX4 mRNA (PMID 28628672)
- [INS protein co-treated with Dexamethasone co-treated with 1-Methyl-3-isobutylxanthine co-treated with the compound co-treated with bisphenol S] results in decreased expression of SMCR8 mRNA (PMID 28628672)
- [INS protein co-treated with Dexamethasone co-treated with 1-Methyl-3-isobutylxanthine co-treated with the compound co-treated with bisphenol S] results in decreased expression of SMG1 mRNA (PMID 28628672)
- [INS protein co-treated with Dexamethasone co-treated with 1-Methyl-3-isobutylxanthine co-treated with the compound co-treated with bisphenol S] results in decreased expression of SNAI3-AS1 mRNA (PMID 28628672)
- [INS protein co-treated with Dexamethasone co-treated with 1-Methyl-3-isobutylxanthine co-treated with the compound co-treated with bisphenol S] results in decreased expression of SORD mRNA (PMID 28628672)
- [INS protein co-treated with Dexamethasone co-treated with 1-Methyl-3-isobutylxanthine co-treated with the compound co-treated with bisphenol S] results in decreased expression of SPATA13 mRNA (PMID 28628672)
- [INS protein co-treated with Dexamethasone co-treated with 1-Methyl-3-isobutylxanthine co-treated with the compound co-treated with bisphenol S] results in decreased expression of SPG7 mRNA (PMID 28628672)
- [INS protein co-treated with Dexamethasone co-treated with 1-Methyl-3-isobutylxanthine co-treated with the compound co-treated with bisphenol S] results in decreased expression of SPRY4 mRNA (PMID 28628672)
- [INS protein co-treated with Dexamethasone co-treated with 1-Methyl-3-isobutylxanthine co-treated with the compound co-treated with bisphenol S] results in decreased expression of SRRM2 mRNA (PMID 28628672)
- [INS protein co-treated with Dexamethasone co-treated with 1-Methyl-3-isobutylxanthine co-treated with the compound co-treated with bisphenol S] results in decreased expression of SRSF11 mRNA (PMID 28628672)
- [INS protein co-treated with Dexamethasone co-treated with 1-Methyl-3-isobutylxanthine co-treated with the compound co-treated with bisphenol S] results in decreased expression of ST6GALNAC4 mRNA (PMID 28628672)
- [INS protein co-treated with Dexamethasone co-treated with 1-Methyl-3-isobutylxanthine co-treated with the compound co-treated with bisphenol S] results in decreased expression of STAG3L1 mRNA (PMID 28628672)
- [INS protein co-treated with Dexamethasone co-treated with 1-Methyl-3-isobutylxanthine co-treated with the compound co-treated with bisphenol S] results in decreased expression of STAG3L2 mRNA (PMID 28628672)
- [INS protein co-treated with Dexamethasone co-treated with 1-Methyl-3-isobutylxanthine co-treated with the compound co-treated with bisphenol S] results in decreased expression of STAG3 mRNA (PMID 28628672)
- [INS protein co-treated with Dexamethasone co-treated with 1-Methyl-3-isobutylxanthine co-treated with the compound co-treated with bisphenol S] results in decreased expression of STEAP3 mRNA (PMID 28628672)
- [INS protein co-treated with Dexamethasone co-treated with 1-Methyl-3-isobutylxanthine co-treated with the compound co-treated with bisphenol S] results in decreased expression of STMN2 mRNA (PMID 28628672)
- [INS protein co-treated with Dexamethasone co-treated with 1-Methyl-3-isobutylxanthine co-treated with the compound co-treated with bisphenol S] results in decreased expression of STXBP4 mRNA (PMID 28628672)
- [INS protein co-treated with Dexamethasone co-treated with 1-Methyl-3-isobutylxanthine co-treated with the compound co-treated with bisphenol S] results in decreased expression of STXBP5L mRNA (PMID 28628672)
- [INS protein co-treated with Dexamethasone co-treated with 1-Methyl-3-isobutylxanthine co-treated with the compound co-treated with bisphenol S] results in decreased expression of SUGP2 mRNA (PMID 28628672)
- [INS protein co-treated with Dexamethasone co-treated with 1-Methyl-3-isobutylxanthine co-treated with the compound co-treated with bisphenol S] results in decreased expression of SULF1 mRNA (PMID 28628672)
- [INS protein co-treated with Dexamethasone co-treated with 1-Methyl-3-isobutylxanthine co-treated with the compound co-treated with bisphenol S] results in decreased expression of SUN2 mRNA (PMID 28628672)
- [INS protein co-treated with Dexamethasone co-treated with 1-Methyl-3-isobutylxanthine co-treated with the compound co-treated with bisphenol S] results in decreased expression of SVEP1 mRNA (PMID 28628672)
- [INS protein co-treated with Dexamethasone co-treated with 1-Methyl-3-isobutylxanthine co-treated with the compound co-treated with bisphenol S] results in decreased expression of SYNC mRNA (PMID 28628672)
- [INS protein co-treated with Dexamethasone co-treated with 1-Methyl-3-isobutylxanthine co-treated with the compound co-treated with bisphenol S] results in decreased expression of SYNE1 mRNA (PMID 28628672)
- [INS protein co-treated with Dexamethasone co-treated with 1-Methyl-3-isobutylxanthine co-treated with the compound co-treated with bisphenol S] results in decreased expression of SYNJ2 mRNA (PMID 28628672)
- [INS protein co-treated with Dexamethasone co-treated with 1-Methyl-3-isobutylxanthine co-treated with the compound co-treated with bisphenol S] results in decreased expression of TAOK1 mRNA (PMID 28628672)
- [INS protein co-treated with Dexamethasone co-treated with 1-Methyl-3-isobutylxanthine co-treated with the compound co-treated with bisphenol S] results in decreased expression of TARBP2 mRNA (PMID 28628672)
- [INS protein co-treated with Dexamethasone co-treated with 1-Methyl-3-isobutylxanthine co-treated with the compound co-treated with bisphenol S] results in decreased expression of TBC1D9B mRNA (PMID 28628672)
- [INS protein co-treated with Dexamethasone co-treated with 1-Methyl-3-isobutylxanthine co-treated with the compound co-treated with bisphenol S] results in decreased expression of TBX3 mRNA (PMID 28628672)
- [INS protein co-treated with Dexamethasone co-treated with 1-Methyl-3-isobutylxanthine co-treated with the compound co-treated with bisphenol S] results in decreased expression of TCF25 mRNA (PMID 28628672)
- [INS protein co-treated with Dexamethasone co-treated with 1-Methyl-3-isobutylxanthine co-treated with the compound co-treated with bisphenol S] results in decreased expression of TCF7L1 mRNA (PMID 28628672)
- [INS protein co-treated with Dexamethasone co-treated with 1-Methyl-3-isobutylxanthine co-treated with the compound co-treated with bisphenol S] results in decreased expression of TEAD1 mRNA (PMID 28628672)
- [INS protein co-treated with Dexamethasone co-treated with 1-Methyl-3-isobutylxanthine co-treated with the compound co-treated with bisphenol S] results in decreased expression of TESK1 mRNA (PMID 28628672)
- [INS protein co-treated with Dexamethasone co-treated with 1-Methyl-3-isobutylxanthine co-treated with the compound co-treated with bisphenol S] results in decreased expression of TFPI2 mRNA (PMID 28628672)
- [INS protein co-treated with Dexamethasone co-treated with 1-Methyl-3-isobutylxanthine co-treated with the compound co-treated with bisphenol S] results in decreased expression of TIA1 mRNA (PMID 28628672)
- [INS protein co-treated with Dexamethasone co-treated with 1-Methyl-3-isobutylxanthine co-treated with the compound co-treated with bisphenol S] results in decreased expression of TLE1 mRNA (PMID 28628672)
- [INS protein co-treated with Dexamethasone co-treated with 1-Methyl-3-isobutylxanthine co-treated with the compound co-treated with bisphenol S] results in decreased expression of TMEM198B mRNA (PMID 28628672)
- [INS protein co-treated with Dexamethasone co-treated with 1-Methyl-3-isobutylxanthine co-treated with the compound co-treated with bisphenol S] results in decreased expression of TMEM63A mRNA (PMID 28628672)
- [INS protein co-treated with Dexamethasone co-treated with 1-Methyl-3-isobutylxanthine co-treated with the compound co-treated with bisphenol S] results in decreased expression of TNIP2 mRNA (PMID 28628672)
- [INS protein co-treated with Dexamethasone co-treated with 1-Methyl-3-isobutylxanthine co-treated with the compound co-treated with bisphenol S] results in decreased expression of TNKS mRNA (PMID 28628672)
- [INS protein co-treated with Dexamethasone co-treated with 1-Methyl-3-isobutylxanthine co-treated with the compound co-treated with bisphenol S] results in decreased expression of TNXB mRNA (PMID 28628672)
- [INS protein co-treated with Dexamethasone co-treated with 1-Methyl-3-isobutylxanthine co-treated with the compound co-treated with bisphenol S] results in decreased expression of TOP3A mRNA (PMID 28628672)
- [INS protein co-treated with Dexamethasone co-treated with 1-Methyl-3-isobutylxanthine co-treated with the compound co-treated with bisphenol S] results in decreased expression of TPCN1 mRNA (PMID 28628672)
- [INS protein co-treated with Dexamethasone co-treated with 1-Methyl-3-isobutylxanthine co-treated with the compound co-treated with bisphenol S] results in decreased expression of TPM4 mRNA (PMID 28628672)
- [INS protein co-treated with Dexamethasone co-treated with 1-Methyl-3-isobutylxanthine co-treated with the compound co-treated with bisphenol S] results in decreased expression of TPR mRNA (PMID 28628672)
- [INS protein co-treated with Dexamethasone co-treated with 1-Methyl-3-isobutylxanthine co-treated with the compound co-treated with bisphenol S] results in decreased expression of TRAP1 mRNA (PMID 28628672)
- [INS protein co-treated with Dexamethasone co-treated with 1-Methyl-3-isobutylxanthine co-treated with the compound co-treated with bisphenol S] results in decreased expression of TRIM34 mRNA (PMID 28628672)
- [INS protein co-treated with Dexamethasone co-treated with 1-Methyl-3-isobutylxanthine co-treated with the compound co-treated with bisphenol S] results in decreased expression of TRIM38 mRNA (PMID 28628672)
- [INS protein co-treated with Dexamethasone co-treated with 1-Methyl-3-isobutylxanthine co-treated with the compound co-treated with bisphenol S] results in decreased expression of TRIM66 mRNA (PMID 28628672)
- [INS protein co-treated with Dexamethasone co-treated with 1-Methyl-3-isobutylxanthine co-treated with the compound co-treated with bisphenol S] results in decreased expression of TRPM7 mRNA (PMID 28628672)
- [INS protein co-treated with Dexamethasone co-treated with 1-Methyl-3-isobutylxanthine co-treated with the compound co-treated with bisphenol S] results in decreased expression of TRPV1 mRNA (PMID 28628672)
- [INS protein co-treated with Dexamethasone co-treated with 1-Methyl-3-isobutylxanthine co-treated with the compound co-treated with bisphenol S] results in decreased expression of TSPEAR-AS2 mRNA (PMID 28628672)
- [INS protein co-treated with Dexamethasone co-treated with 1-Methyl-3-isobutylxanthine co-treated with the compound co-treated with bisphenol S] results in decreased expression of TST mRNA (PMID 28628672)
- [INS protein co-treated with Dexamethasone co-treated with 1-Methyl-3-isobutylxanthine co-treated with the compound co-treated with bisphenol S] results in decreased expression of TTC17 mRNA (PMID 28628672)
- [INS protein co-treated with Dexamethasone co-treated with 1-Methyl-3-isobutylxanthine co-treated with the compound co-treated with bisphenol S] results in decreased expression of TTC21A mRNA (PMID 28628672)
- [INS protein co-treated with Dexamethasone co-treated with 1-Methyl-3-isobutylxanthine co-treated with the compound co-treated with bisphenol S] results in decreased expression of TTLL3 mRNA (PMID 28628672)
- [INS protein co-treated with Dexamethasone co-treated with 1-Methyl-3-isobutylxanthine co-treated with the compound co-treated with bisphenol S] results in decreased expression of TTPAL mRNA (PMID 28628672)
- [INS protein co-treated with Dexamethasone co-treated with 1-Methyl-3-isobutylxanthine co-treated with the compound co-treated with bisphenol S] results in decreased expression of TUBB3 mRNA (PMID 28628672)
- [INS protein co-treated with Dexamethasone co-treated with 1-Methyl-3-isobutylxanthine co-treated with the compound co-treated with bisphenol S] results in decreased expression of TUBGCP6 mRNA (PMID 28628672)
- [INS protein co-treated with Dexamethasone co-treated with 1-Methyl-3-isobutylxanthine co-treated with the compound co-treated with bisphenol S] results in decreased expression of TUG1 mRNA (PMID 28628672)
- [INS protein co-treated with Dexamethasone co-treated with 1-Methyl-3-isobutylxanthine co-treated with the compound co-treated with bisphenol S] results in decreased expression of TYW5 mRNA (PMID 28628672)
- [INS protein co-treated with Dexamethasone co-treated with 1-Methyl-3-isobutylxanthine co-treated with the compound co-treated with bisphenol S] results in decreased expression of UBAP1L mRNA (PMID 28628672)
- [INS protein co-treated with Dexamethasone co-treated with 1-Methyl-3-isobutylxanthine co-treated with the compound co-treated with bisphenol S] results in decreased expression of UBE2O mRNA (PMID 28628672)
- [INS protein co-treated with Dexamethasone co-treated with 1-Methyl-3-isobutylxanthine co-treated with the compound co-treated with bisphenol S] results in decreased expression of UBE2Q2P1 mRNA (PMID 28628672)
- [INS protein co-treated with Dexamethasone co-treated with 1-Methyl-3-isobutylxanthine co-treated with the compound co-treated with bisphenol S] results in decreased expression of UBXN6 mRNA (PMID 28628672)
- [INS protein co-treated with Dexamethasone co-treated with 1-Methyl-3-isobutylxanthine co-treated with the compound co-treated with bisphenol S] results in decreased expression of UPF3A mRNA (PMID 28628672)
- [INS protein co-treated with Dexamethasone co-treated with 1-Methyl-3-isobutylxanthine co-treated with the compound co-treated with bisphenol S] results in decreased expression of URB1 mRNA (PMID 28628672)
- [INS protein co-treated with Dexamethasone co-treated with 1-Methyl-3-isobutylxanthine co-treated with the compound co-treated with bisphenol S] results in decreased expression of USP10 mRNA (PMID 28628672)
- [INS protein co-treated with Dexamethasone co-treated with 1-Methyl-3-isobutylxanthine co-treated with the compound co-treated with bisphenol S] results in decreased expression of USP41P mRNA (PMID 28628672)
- [INS protein co-treated with Dexamethasone co-treated with 1-Methyl-3-isobutylxanthine co-treated with the compound co-treated with bisphenol S] results in decreased expression of USP42 mRNA (PMID 28628672)
- [INS protein co-treated with Dexamethasone co-treated with 1-Methyl-3-isobutylxanthine co-treated with the compound co-treated with bisphenol S] results in decreased expression of USP6 mRNA (PMID 28628672)
- [INS protein co-treated with Dexamethasone co-treated with 1-Methyl-3-isobutylxanthine co-treated with the compound co-treated with bisphenol S] results in decreased expression of UTP20 mRNA (PMID 28628672)
- [INS protein co-treated with Dexamethasone co-treated with 1-Methyl-3-isobutylxanthine co-treated with the compound co-treated with bisphenol S] results in decreased expression of VASP mRNA (PMID 28628672)
- [INS protein co-treated with Dexamethasone co-treated with 1-Methyl-3-isobutylxanthine co-treated with the compound co-treated with bisphenol S] results in decreased expression of VGLL3 mRNA (PMID 28628672)
- [INS protein co-treated with Dexamethasone co-treated with 1-Methyl-3-isobutylxanthine co-treated with the compound co-treated with bisphenol S] results in decreased expression of VIM mRNA (PMID 28628672)
- [INS protein co-treated with Dexamethasone co-treated with 1-Methyl-3-isobutylxanthine co-treated with the compound co-treated with bisphenol S] results in decreased expression of VOPP1 mRNA (PMID 28628672)
- [INS protein co-treated with Dexamethasone co-treated with 1-Methyl-3-isobutylxanthine co-treated with the compound co-treated with bisphenol S] results in decreased expression of VPS13A mRNA (PMID 28628672)
- [INS protein co-treated with Dexamethasone co-treated with 1-Methyl-3-isobutylxanthine co-treated with the compound co-treated with bisphenol S] results in decreased expression of VPS13B mRNA (PMID 28628672)
- [INS protein co-treated with Dexamethasone co-treated with 1-Methyl-3-isobutylxanthine co-treated with the compound co-treated with bisphenol S] results in decreased expression of VPS39 mRNA (PMID 28628672)

Compound: Indomethacin (MeSH D007213)
